Haecon_GEMv05: Vitamin E metabolism
Organism: Haemonchus contortus
39 reactions and 26 genes.

1. MAR06423
   alpha-tocotrienol + monodehydroascorbate <-> alpha-tocotrienoxyl radical + ascorbate  (cytosol)
   Evidence: PMID 11160563

2. MAR06432, EC 1.1.1.35, 1.3.3.6, 2.3.1.154, 2.3.1.16, 3.1.2.2, 4.2.1.17, 5.1.99.4, 6.2.1.-
   13-carboxy-alpha-tocotrienol + ATP + CoA + 2 H2O + NAD+ -> 11-carboxy-alpha-tocotrienol + AMP + 2 H+ + NADH + PPi + propanoyl-CoA  (mitochondria)
   Genes: V3C99_000507 or V3C99_002456 or V3C99_004001 or V3C99_004769 or V3C99_005832 or V3C99_007607 or V3C99_008969 or V3C99_009075 or V3C99_009717 or V3C99_013654 or V3C99_015552 or V3C99_017659 or V3C99_018939

3. MAR06433, EC 1.1.1.35, 1.3.1.34, 1.3.3.6, 2.3.1.16, 3.1.2.2, 3.1.2.27, 4.2.1.17, 5.1.99.4, 5.3.3.8, 6.2.1.-
   11-carboxy-alpha-tocotrienol + ATP + CoA + 2 H2O + NAD+ + O2 -> 9-carboxy-alpha-tocotrienol + acetyl-CoA + AMP + 2 H+ + H2O2 + NADH + PPi  (mitochondria)
   Genes: V3C99_000507 or V3C99_002456 or V3C99_004001 or V3C99_004769 or V3C99_005832 or V3C99_007607 or V3C99_008969 or V3C99_009075 or V3C99_009717 or V3C99_013502 or V3C99_013654 or V3C99_015552 or V3C99_017659 or V3C99_018939

4. MAR06434
   9-carboxy-alpha-tocotrienol + ATP + CoA + 2 H2O + NAD+ -> 7-carboxy-alpha-tocotrienol + AMP + 2 H+ + NADH + PPi + propanoyl-CoA  (mitochondria)

5. MAR06435, EC 1.1.1.35, 1.3.1.34, 1.3.3.6, 2.3.1.16, 3.1.2.2, 3.1.2.27, 4.2.1.17, 5.1.99.4, 5.3.3.8, 6.2.1.-
   7-carboxy-alpha-tocotrienol + ATP + CoA + 2 H2O + O2 -> 5-carboxy-alpha-chromanol + acetyl-CoA + AMP + H+ + H2O2 + PPi  (mitochondria)
   Genes: V3C99_000507 or V3C99_002456 or V3C99_004001 or V3C99_004769 or V3C99_005832 or V3C99_007607 or V3C99_008969 or V3C99_009075 or V3C99_009717 or V3C99_013502 or V3C99_013654 or V3C99_015552 or V3C99_017659 or V3C99_018939

6. MAR06436, EC 1.1.1.35, 1.3.3.6, 2.3.1.154, 2.3.1.16, 3.1.2.2, 4.2.1.17, 5.1.99.4, 6.2.1.-
   5-carboxy-alpha-chromanol + ATP + CoA + 2 H2O + NAD+ + O2 -> 3-carboxy-alpha-chromanol + AMP + 2 H+ + H2O2 + NADH + PPi + propanoyl-CoA  (mitochondria)
   Genes: V3C99_000507 or V3C99_002456 or V3C99_004001 or V3C99_004769 or V3C99_005832 or V3C99_007607 or V3C99_008969 or V3C99_009075 or V3C99_009717 or V3C99_013654 or V3C99_015552 or V3C99_017659 or V3C99_018939

7. MAR06447
   13-carboxy-gamma-tocotrienol + ATP + CoA + 2 H2O + NAD+ -> 11-carboxy-gamma-tocotrienol + AMP + 2 H+ + NADH + PPi + propanoyl-CoA  (mitochondria)

8. MAR06448, EC 1.1.1.35, 1.3.1.34, 1.3.3.6, 2.3.1.16, 3.1.2.2, 3.1.2.27, 4.2.1.17, 5.1.99.4, 5.3.3.8, 6.2.1.-
   11-carboxy-gamma-tocotrienol + ATP + CoA + 2 H2O + NAD+ + O2 -> 9-carboxy-gamma-tocotrienol + acetyl-CoA + AMP + 2 H+ + H2O2 + NADH + PPi  (mitochondria)
   Genes: V3C99_000507 or V3C99_002456 or V3C99_004001 or V3C99_004769 or V3C99_005832 or V3C99_007607 or V3C99_008969 or V3C99_009075 or V3C99_009717 or V3C99_013502 or V3C99_013654 or V3C99_015552 or V3C99_017659 or V3C99_018939

9. MAR06450, EC 1.1.1.35, 1.3.3.6, 2.3.1.154, 2.3.1.16, 3.1.2.2, 4.2.1.17, 5.1.99.4, 6.2.1.-
   9-carboxy-gamma-tocotrienol + ATP + CoA + 2 H2O + NAD+ -> 7-carboxy-gamma-tocotrienol + AMP + 2 H+ + NADH + PPi + propanoyl-CoA  (mitochondria)
   Genes: V3C99_000507 or V3C99_002456 or V3C99_004001 or V3C99_004769 or V3C99_005832 or V3C99_007607 or V3C99_008969 or V3C99_009075 or V3C99_009717 or V3C99_013654 or V3C99_015552 or V3C99_017659 or V3C99_018939

10. MAR06451, EC 1.1.1.35, 1.3.1.34, 1.3.3.6, 2.3.1.16, 3.1.2.2, 3.1.2.27, 4.2.1.17, 5.1.99.4, 5.3.3.8, 6.2.1.-
   7-carboxy-gamma-tocotrienol + ATP + CoA + 2 H2O + O2 -> 5-carboxy-gamma-chromanol + acetyl-CoA + AMP + H+ + H2O2 + PPi  (mitochondria)
   Genes: V3C99_000507 or V3C99_002456 or V3C99_004001 or V3C99_004769 or V3C99_005832 or V3C99_007607 or V3C99_008969 or V3C99_009075 or V3C99_009717 or V3C99_013502 or V3C99_013654 or V3C99_015552 or V3C99_017659 or V3C99_018939

11. MAR06453, EC 1.1.1.35, 1.3.3.6, 2.3.1.154, 2.3.1.16, 3.1.2.2, 4.2.1.17, 5.1.99.4, 6.2.1.-
   5-carboxy-gamma-chromanol + ATP + CoA + 2 H2O + NAD+ + O2 -> AMP + gamma-carboxyethyl-hydroxychroman + 2 H+ + H2O2 + NADH + PPi + propanoyl-CoA  (mitochondria)
   Genes: V3C99_000507 or V3C99_002456 or V3C99_004001 or V3C99_004769 or V3C99_005832 or V3C99_007607 or V3C99_008969 or V3C99_009075 or V3C99_009717 or V3C99_013654 or V3C99_015552 or V3C99_017659 or V3C99_018939

12. MAR06459
   5-nitro-gamma-tocopherol <-> gamma-tocopheroxyl-radical + nitrite  (cytosol)
   Evidence: PMID 11890747, 9789014

13. MAR06456
   gamma-tocopheroxyl-radical + H+ <-> gamma-tocopherol  (cytosol)
   Evidence: PMID 9789014

14. MAR06460
   5-nitro-gamma-tocopherol + H2O <-> gamma-tocopherol + H+ + peroxynitrite  (cytosol)
   Evidence: PMID 11890747

15. MAR06457
   8alpha-hydroxy-gamma-tocopherone <-> gamma-tocopheroxyl-radical + hydroxide  (cytosol)
   Evidence: PMID 10385606, 9789014, 11722951

16. MAR04007, EC 1.3.3.6
   gamma-tocopheroxyl-radical + H2O <-> 8alpha-hydroxy-gamma-tocopherone + H+  (cytosol)
   Evidence: PMID 10385606, 11722951, 9789014

17. MAR06458
   8alpha-hydroxy-gamma-tocopherone <-> gamma-tocopheryl-quinone  (cytosol)
   Evidence: PMID 9789014, 11722951

18. MAR06461
   nitrosoperoxycarbonate -> CO2 + peroxynitrite  (cytosol)
   Evidence: PMID 9425126

19. MAR06470
   13-carboxy-gamma-tocopherol + ATP + CoA + 2 H2O + NAD+ + O2 -> 11-carboxy-gamma-chromanol + AMP + 2 H+ + H2O2 + NADH + PPi + propanoyl-CoA  (mitochondria)

20. MAR06471, EC 1.1.1.35, 1.3.3.6, 2.3.1.154, 2.3.1.16, 3.1.2.2, 4.2.1.17, 5.1.99.4, 6.2.1.-
   11-carboxy-gamma-chromanol + ATP + CoA + 2 H2O + NAD+ + O2 -> 9-carboxy-gamma-chromanol + acetyl-CoA + AMP + 2 H+ + H2O2 + NADH + PPi  (mitochondria)
   Genes: V3C99_000507 or V3C99_002456 or V3C99_004001 or V3C99_004769 or V3C99_005832 or V3C99_007607 or V3C99_008969 or V3C99_009075 or V3C99_009717 or V3C99_013654 or V3C99_015552 or V3C99_017659 or V3C99_018939

21. MAR06472, EC 1.1.1.35, 1.3.3.6, 2.3.1.154, 2.3.1.16, 3.1.2.2, 4.2.1.17, 5.1.99.4, 6.2.1.-
   9-carboxy-gamma-chromanol + ATP + CoA + 2 H2O + NAD+ + O2 -> 7-carboxy-gamma-chromanol + AMP + 2 H+ + H2O2 + NADH + PPi + propanoyl-CoA  (mitochondria)
   Genes: V3C99_000507 or V3C99_002456 or V3C99_004001 or V3C99_004769 or V3C99_005832 or V3C99_007607 or V3C99_008969 or V3C99_009075 or V3C99_009717 or V3C99_013654 or V3C99_015552 or V3C99_017659 or V3C99_018939

22. MAR06473, EC 1.1.1.35, 1.3.3.6, 2.3.1.154, 2.3.1.16, 3.1.2.2, 4.2.1.17, 5.1.99.4, 6.2.1.-
   7-carboxy-gamma-chromanol + ATP + CoA + 2 H2O + NAD+ + O2 -> 5-carboxy-gamma-chromanol + acetyl-CoA + AMP + 2 H+ + H2O2 + NADH + PPi  (mitochondria)
   Genes: V3C99_000507 or V3C99_002456 or V3C99_004001 or V3C99_004769 or V3C99_005832 or V3C99_007607 or V3C99_008969 or V3C99_009075 or V3C99_009717 or V3C99_013654 or V3C99_015552 or V3C99_017659 or V3C99_018939

23. MAR06500
   alpha-tocopheryl hydroquinone [cytosol] + ubiquinone [mitochondria] <-> alpha-tocopheryl quinone [cytosol] + ubiquinol [mitochondria]
   Evidence: PMID 9223282

24. MAR06501
   8alpha-hydroxytocopherone <-> alpha-tocopheryl quinone  (cytosol)
   Evidence: PMID 10385606

25. MAR03047, EC 1.14.99.10
   alpha-tocopheryl hydroquinone + ubiquinone <-> alpha-tocopheryl quinone + ubiquinol  (cytosol)
   Evidence: PMID 9223282

26. MAR06482
   13-carboxy-alpha-tocopherol + ATP + CoA + 2 H2O + NAD+ + O2 -> 11-carboxy-alpha-chromanol + AMP + 2 H+ + H2O2 + NADH + PPi + propanoyl-CoA  (mitochondria)

27. MAR06484, EC 1.1.1.35, 1.3.3.6, 2.3.1.154, 2.3.1.16, 3.1.2.2, 4.2.1.17, 5.1.99.4, 6.2.1.-
   11-carboxy-alpha-chromanol + ATP + CoA + 2 H2O + NAD+ + O2 -> 9-carboxy-alpha-chromanol + acetyl-CoA + AMP + 2 H+ + H2O2 + NADH + PPi  (mitochondria)
   Genes: V3C99_000507 or V3C99_002456 or V3C99_004001 or V3C99_004769 or V3C99_005832 or V3C99_007607 or V3C99_008969 or V3C99_009075 or V3C99_009717 or V3C99_013654 or V3C99_015552 or V3C99_017659 or V3C99_018939

28. MAR06486, EC 1.1.1.35, 1.3.3.6, 2.3.1.154, 2.3.1.16, 3.1.2.2, 4.2.1.17, 5.1.99.4, 6.2.1.-
   9-carboxy-alpha-chromanol + ATP + CoA + 2 H2O + NAD+ + O2 -> 7-carboxy-alpha-chromanol + AMP + 2 H+ + H2O2 + NADH + PPi + propanoyl-CoA  (mitochondria)
   Genes: V3C99_000507 or V3C99_002456 or V3C99_004001 or V3C99_004769 or V3C99_005832 or V3C99_007607 or V3C99_008969 or V3C99_009075 or V3C99_009717 or V3C99_013654 or V3C99_015552 or V3C99_017659 or V3C99_018939

29. MAR06488
   7-carboxy-alpha-chromanol + ATP + CoA + 2 H2O + NAD+ + O2 -> 5-carboxy-alpha-chromanol + acetyl-CoA + AMP + 2 H+ + H2O2 + NADH + PPi  (mitochondria)

30. MAR03049, EC 1.14.14.1
   H2O + 7,8-Epoxy-8Alpha-Hydroperoxytocopherone <-> H2O2 + 5,6-Epoxy-Alpha-Tocopheryl Quinone  (cytosol)
   Evidence: PMID 10385606

31. MAR03050
   H2O + 4Alpha,5-Epoxy-8Alpha-Hydroperoxytocopherone <-> H2O2 + 2,3-Epoxy-Alpha-Tocopheryl Quinone  (cytosol)
   Evidence: PMID 10385606

32. MAR06426, EC 1.14.13.30
   alpha-tocotrienol + H+ + NADPH + O2 -> H2O + NADP+ + 13-hydroxy-alpha-tocotrienol  (cytosol)
   Genes: ENSG00000171903 or ENSG00000171954 or ENSG00000186115 or ENSG00000186526 or ENSG00000186529
   Evidence: PMID 11997390, 10191290, 12368403

33. MAR06428, EC 1.14.13.30
   H+ + 2 NADPH + 2 O2 + 13-hydroxy-alpha-tocotrienol -> 13-carboxy-alpha-tocotrienol + 3 H2O + 2 NADP+  (cytosol)
   Genes: ENSG00000171903 or ENSG00000171954 or ENSG00000186115 or ENSG00000186526 or ENSG00000186529
   Evidence: PMID 10191290, 11997390, 12368403

34. MAR06465_Human-GEM, EC 1.14.13.30
   gamma-tocopherol + H+ + NADPH + O2 -> H2O + NADP+ + 13-hydroxy-gamma-tocopherol  (endoplasmic reticulum)
   Genes: ENSG00000171903 or ENSG00000171954 or ENSG00000186115 or ENSG00000186526 or ENSG00000186529
   Evidence: PMID 11997390

35. MAR06467_Human-GEM, EC 1.14.13.30
   H+ + 2 NADPH + 2 O2 + 13-hydroxy-gamma-tocopherol -> 13-carboxy-gamma-tocopherol + 3 H2O + 2 NADP+  (endoplasmic reticulum)
   Genes: ENSG00000171903 or ENSG00000171954 or ENSG00000186115 or ENSG00000186526 or ENSG00000186529
   Evidence: PMID 11997390

36. MAR06490, EC 2.4.1.17
   gamma-carboxyethyl-hydroxychroman + UDP-glucuronate -> gamma-CEHC-glucuronide + UDP  (cytosol)
   Genes: V3C99_007068 or V3C99_007069 or V3C99_007540 or V3C99_012650 or V3C99_012940 or V3C99_012941
   Evidence: PMID 10191290

37. MAR06492, EC 3.2.1.31
   gamma-CEHC-glucuronide + H2O <-> gamma-carboxyethyl-hydroxychroman + glucuronate + H+  (cytosol)
   Genes: V3C99_003803
   Evidence: PMID 10191290

38. MAR06495, EC 2.4.1.17
   3-carboxy-alpha-chromanol + UDP-glucuronate -> alpha-CEHC-glucuronide + UDP  (cytosol)
   Genes: V3C99_007068 or V3C99_007069 or V3C99_007540 or V3C99_012650 or V3C99_012940 or V3C99_012941
   Evidence: PMID 10191290

39. MAR06496, EC 3.2.1.31
   alpha-CEHC-glucuronide + H2O -> 3-carboxy-alpha-chromanol + glucuronate + H+  (cytosol)
   Genes: V3C99_003803
   Evidence: PMID 10191290, 11818531, 11087858, 10690708

Genes: V3C99_000507, V3C99_002456, V3C99_004001, V3C99_004769, V3C99_005832, V3C99_007607, V3C99_008969, V3C99_009075, V3C99_009717, V3C99_013654, V3C99_015552, V3C99_017659, V3C99_018939, V3C99_013502, V3C99_007068, V3C99_007069, V3C99_007540, V3C99_012650, V3C99_012940, V3C99_012941, V3C99_003803, ENSG00000171903, ENSG00000171954, ENSG00000186115, ENSG00000186526, ENSG00000186529